One subsystem of iETEC_1333, a genome-scale metabolic model of Escherichia coli ETEC H10407: 2 reactions and 6 genes.

reaction | equation | compartment | EC | gene rule | PMID
Phosphoethanolamine lipid IVa transport via vector periplasm to extracellular | Periplasmic lipid A binding protein + 1' Phosphoethanolamin lipidIVa -> 1' Phosphoethanolamin lipidIVa | periplasm | - | (ETEC_3466 and ETEC_4607 and ETEC_4608) or (ETEC_3466 and ETEC_4607 and ETEC_4608 and ETEC_3464) | -
Phosphoethanolamine lipid IVa transport via vector periplasm to extracellular | 1' Phosphoethanolamin lipidIVa [periplasm] -> Periplasmic lipid A binding protein [periplasm] + 1' Phosphoethanolamin lipidIVa [extracellular space] | several | - | ETEC_0054 and ETEC_0669 | -

Subsystem: Lipopolysaccharide Biosynthesis Recycling